Relations of Homo sapiens 2-trans,6-trans-farnesyl diphosphate(3-) in HumanCyc, through Pathway Commons
Pathway Commons derived these pairs by rule from the database's reactions. Any PMIDs belong to those reactions, and may not test the pair.

2-trans,6-trans-farnesyl diphosphate(3-) is used to produce squalene [PMID 1318747].